Reactions and enzymes of one metabolic pathway
- 2,4-dihydroxy-1,4-benzoxazin-3-one-glucoside dioxygenase (EC 1.14.11.59): DIBOA-glucoside + 2-Oxoglutarate + Oxygen <=> TRIBOA-glucoside + Succinate + CO2
   note: 2-oxoglutarate-dependent dioxygenase BX6; natural substrates
   ids: KEGG R08972; MetaCyc RXN-6685; BRENDA BR49985
- 2,4,7-trihydroxy-1,4-benzoxazin-3-one-glucoside 7-O-methyltransferase (EC 2.1.1.241): S-adenosyl-L-methionine + (2R)-4,7-dihydroxy-3-oxo-3,4-dihydro-2H-1,4-benzoxazin-2-yl beta-D-glucopyranoside = S-adenosyl-L-homocysteine + (2R)-4-hydroxy-7-methoxy-3-oxo-3,4-dihydro-2H-1,4-benzoxazin-2-yl beta-D-glucopyranoside
   note: O-methyltransferase BX7; natural substrates
   ids: KEGG R08973; MetaCyc RXN-6687; SABIO-RK 14102; BRENDA BR49986
Gene names in square brackets are Swiss-Prot proteins with that EC number.

Pathway: DIMBOA-glucoside biosynthesis (MetaCyc pathway; reactions matched in BKMS-react)